Biofilm regulator BssS (bssS, b1060, UniProt P0AB33)

Organism: Escherichia coli K-12 MG1655
General function: regulation of single-species biofilm formation
Specific function: Represses biofilm formation in M9C glu and LB glu media but not in M9C and LB media. Seems to act as a global regulator of several genes involved in catabolite repression and stress response and regulation of the uptake and export of signaling pathways. Could be involved the regulation of indole as well as uptake and export of AI-2 through a cAMP-dependent pathway.

Gene Ontology:
Function: regulation of single-species biofilm formation